Type: protein
Organism: Homo sapiens

Curated causal relations that act on it:
1. CDC20 (Cell division cycle protein 20 homolog) destabilizes [this protein] by binding.
  Evidence (PMID 23287467; Homo sapiens, HEK-293 cell): Here, we show that human [this protein] undergoes proteosomal degradation mediated by the E3 ubiquitin ligase known as anaphase-promoting complex (APC). [this protein] associates with APC. Overexpression of APC coactivator CDH1 or CDC20 promotes polyubiquitination and proteosomal degradation of [this protein].
2. FZR1 (Fizzy-related protein homolog) destabilizes [this protein] by binding.
  Evidence (PMID 23287467; Homo sapiens, HEK-293 cell): Here, we show that human [this protein] undergoes proteosomal degradation mediated by the E3 ubiquitin ligase known as anaphase-promoting complex (APC). [this protein] associates with APC. Overexpression of APC coactivator CDH1 or CDC20 promotes polyubiquitination and proteosomal degradation of [this protein].
3. APC-c (complex: CDC27, CDC16, CDC26, ANAPC13, ANAPC1, ANAPC11, CDC23, ANAPC7, ANAPC5, ANAPC4, ANAPC2, ANAPC10) destabilizes [this protein] by polyubiquitination.
  Evidence (PMID 23287467; Homo sapiens, HEK-293 cell): Here, we show that human [this protein] undergoes proteosomal degradation mediated by the E3 ubiquitin ligase known as anaphase-promoting complex (APC). [this protein] associates with APC. Overexpression of APC coactivator CDH1 or CDC20 promotes polyubiquitination and proteosomal degradation of [this protein].

Regulated entity: REV1
Identifier: Q9UBZ9
Protein name: Translesion synthesis protein REV1